EC 1.14.14.6: methanesulfonate monooxygenase (BRENDA)
Class: Oxidoreductases > Acting on paired donors, with incorporation or reduction of molecular oxygen > With reduced flavin or flavoprotein as one donor, and incorporation of one atom of oxygen into the other donor
transferred to EC 1.14.13.111